# FGF17
Organism: Homo sapiens
Protein name: Fibroblast growth factor 17

Receptors in cell-cell communication lists:
FGFR3 (Fibroblast growth factor receptor 3): listed by Baccin 2019 (via LIANA), CellCall (via LIANA), CellChatDB (via LIANA), CellChatDB v2, CellPhoneDB v5, CellTalkDB, Cellinker (via LIANA), ConnectomeDB2025, EMBRACE (via LIANA), ICELLNET v2, LIANA consensus, LRdb, NicheNet v1, NicheNet v2, OmniPath ligrecextra, Pavlicev 2017, Qiao 2014, Ramilowski 2015, connectomeDB2020, iTALK; FGF signalling; secreted signaling; Signaling by Fibroblast growth factor; ligand-receptor; Growth factor: FGF family; secreted ligand; literature supported; stimulation; growth factor; PMID 4393358, 27458533, 25772309, 16597617, 10751172
FGFR1 (Fibroblast growth factor receptor 1): listed by Baccin 2019 (via LIANA), CellCall (via LIANA), CellChatDB (via LIANA), CellChatDB v2, CellPhoneDB (via LIANA), CellTalkDB, Cellinker (via LIANA), ConnectomeDB2025, EMBRACE (via LIANA), ICELLNET v2, LIANA consensus, LRdb, NicheNet v1, NicheNet v2, OmniPath ligrecextra, Pavlicev 2017, Ramilowski 2015, connectomeDB2020, iTALK; FGF signalling; secreted signaling; Growth factor: FGF family; secreted ligand; literature supported; stimulation; growth factor; PMID 4393358, 25772309, 16597617, 10751172, 10381577
FGFR4 (Fibroblast growth factor receptor 4): listed by Baccin 2019 (via LIANA), CellCall (via LIANA), CellChatDB (via LIANA), CellChatDB v2, CellTalkDB, Cellinker (via LIANA), ConnectomeDB2025, EMBRACE (via LIANA), ICELLNET v2, LIANA consensus, LRdb, NicheNet v1, NicheNet v2, OmniPath ligrecextra, Pavlicev 2017, Qiao 2014, Ramilowski 2015, connectomeDB2020, iTALK; FGF signalling; secreted signaling; Growth factor: FGF family; secreted ligand; literature supported; stimulation; growth factor; PMID 4393358, 25772309, 16597617, 10751172
FGFR2 (Fibroblast growth factor receptor 2): listed by Baccin 2019 (via LIANA), CellCall (via LIANA), CellChatDB (via LIANA), CellChatDB v2, CellTalkDB, Cellinker (via LIANA), ConnectomeDB2025, EMBRACE (via LIANA), ICELLNET v2, LIANA consensus, LRdb, NicheNet v1, NicheNet v2, OmniPath ligrecextra, Pavlicev 2017, Ramilowski 2015, connectomeDB2020, iTALK; FGF signalling; secreted signaling; Growth factor: FGF family; secreted ligand; literature supported; stimulation; growth factor; PMID 4393358, 25772309, 16597617, 10751172, 10381577, 8663044, 23331499
PIK3CB (Phosphatidylinositol 4,5-bisphosphate 3-kinase catalytic subunit beta isoform): listed by NicheNet v1; predicted